MNXR130852: homoaconitate hydratase

Reaction: Homo(2)-isocitrate = cis-(homo)2aconitate + H2O
Not balanced or not checked.
Compounds:
- Homo(2)-isocitrate (MNXM167931; sabiorkM:27093)
- cis-(homo)2aconitate (MNXM5672; chebi:72710), C8H7O6, charge -3, SMILES O=C([O-])/C=C(/CCCC(=O)[O-])C(=O)[O-]
- H2O (WATER; mnx:WATER), H2O, charge 0, SMILES [H]O[H]
EC numbers: 4.2.1.36 (homoaconitate hydratase)

The same reaction in each source database:
- SABIO-RK 11851: H2O + cis-Homo(2)-aconitate = Homo(2)-isocitrate
